Organism: Bartonella tribocorum (strain DSM 28219 / CCUG 45778 / CIP 105476 / IBS 506)

Member: Triosephosphate isomerase, gene tpiA (BT_0852), UniProt A9IS38, EC 5.3.1.1
  D-glyceraldehyde 3-phosphate = dihydroxyacetone phosphate [RHEA:18585]
  Location: Cytoplasm
  Evidence for the pathway: by sequence model

Pathway: gluconeogenesis (carbohydrate biosynthesis) in Bartonella tribocorum (strain DSM 28219 / CCUG 45778 / CIP 105476 / IBS 506).
